Urine metabolomic responses to aerobic and resistance training in rats under chronic unpredictable mild stress
Urine metabolomic responses to aerobic and resistance training in rats under chronic unpredictable mild stress. Yumei Han, et al. PLoS One. 2020;15(8):e0237377. PMC7423134, Fig 8

The red color labeled metabolites increased significantly and the green color labeled metabolites decreased significantly. Among them, # indicates that the change in a metabolite was significantly reversed by aerobic training, and * indicates that change in a metabolite was significantly reversed by resistance training.
